TAN-1612 biosynthetic gene cluster (FunBGCs FBGC00244)

Organism: Aspergillus niger ATCC 1015
Core enzymes: NR-PKS

Genes, in cluster order
- adaR (AEN83885.1; 777 aa, +): transcription factor AdaR
- adaD (AEN83886.1; 249 aa, -): methyltransferase AdaD
- adaC (AEN83887.1; 414 aa, +): FAD-dependent monooxygenase AdaC
- adaB (AEN83888.1; 317 aa, -): metallo-beta-lactamase-like thioesterase AdaB
- adaA (AEN83889.1; 1793 aa, +): polyketide synthase AdaA

References: PMID 21866960, doi:10.1021/ja206906d